Regulation of the G1/S transition by the Greatwall-Endosulfine-PP2A/Cdc55 pathway in budding yeast
Greatwall-Endosulfine: A Molecular Switch that Regulates PP2A/B55 Protein Phosphatase Activity in Dividing and Quiescent Cells. Natalia García-Blanco, et al. Int J Mol Sci. 2019 Dec;20(24):6228. PMC6941129, F4

Regulation of the G1/S transition by the Greatwall-Endosulfine-PP2A/Cdc55 pathway in budding yeast. In early G1, Rim15 activity peaks resulting in inhibition of the PP2A/Cdc55 phosphatase. As a result, Sic1 is phosphorylated at Thr173 by Mpk1. This phosphorylation stabilizes the Sic1 protein, which interacts with Clb5/CKS/Cks1 and inactivates the Cdk1/Clb5. This drop in phosphatase activity also helps maintaining Whi5 in a phosphorylated and inactive state, which allows for transcription of Cln1 and Cln2 cyclins. As cells progress through G1, the activity of Rim15 decreases, and the PP2A/B55 phosphatase activity rises, causing the dephosphorylation of Sic1. Dephosphorylated Sic1 can then be phosphorylated first by Cln-CDK and then by Clb5,6/CDK/Cks1. CDK-dependent phosphorylation promotes the ubiquitylation and degradation of Sic1. The increase in Cln2 and Cln3 synthesis results in further Whi5 phosphorylation and inactivation by the CDK-Cyclin complexes, leading to the activation of the SBF transcription factor and START becomes irreversible.

Automatic matches of the figure's words to Homo sapiens gene names (unchecked): CLN3, CDK1, CDK2
